Regulator: lysine
Type: small molecule
Organism: Homo sapiens
Identifier: CHEBI:25094

Targets:
lysine (small molecule) up-regulates the quantity of AminoAcids (stimulus). PMID 29259120
lysine (small molecule) up-regulates the quantity of Lys-tRNA(Lys) (small molecule) as its precursor. PMID 28271488